Automatic matches of the figure's words to Homo sapiens gene names (unchecked): CLTB, TG, CLTA, CLTC

Caption: Protein sorting as a key mechanism in Alzheimer’s cell biology. (A) Aβ (red bar) is liberated from its parent protein, APP (multicolor bar), in two enzymatic steps. In the first β-cleavage step, BACE (blue bar) splits full-length APP into an sAPPβ fragment (brown bar) and a C-terminal fragment (CTFβ, red/green bar). Then, in the γ-cleavage step, the γ-secretase (star) splits CTFβ into Aβ (red bar) and amyloid intracellular domain (AICD, green bar). β-cleavage is the committed step in APP processing and may be upregulated in LOAD. (B) Both APP (red bar) and BACE (blue bar) are type-I transmembrane proteins that are sorted through multiple membranous compartments of the cell. The sorting triangle that interconnects the trans-Golgi network (TGN), cell surface, and the endosome is critically important for APP and BACE sorting. As indicated, clathrin is the coat complex that regulates transport from the cell surface and the TGN to the endosome, whereas the retromer is the coat complex that regulates transport from the endosome back to the TGN. APP and BACE interact within the membranes of the endosomal system, initiating the amyloidogenic pathway. (Illustration adapted from Small and Gandy.) (In color in Annals online.)
Paper: Use of Genetic Variation as Biomarkers for Alzheimer’s Disease. Christiane Reitz, et al. Ann N Y Acad Sci. ;1180:75. PMC2819087, F2
Pathway figure: Protein sorting as a key mechanism in Alzheimer’s cell biology
